ETV1: innate immunity interactions
Curated in InnateDB. Organism: Homo sapiens.

- ERG interacts with ETV1 (physical association). pull down, PMID 9681824